A compound

## Properties
* Formula: C26H32O5
* Exact mass: 424.2250
* Mol weight: 424.53

## Classification
* Lipids > PK  Polyketides > PK12 Flavonoids > PK1208 Isoflavans

The compound described above: Licoricidin
KEGG compound C16986

## Cross-references
* CAS: 30508-27-1
* PubChem: 96023472
* ChEBI: 69082
* LIPIDMAPS: LMPK12080045
* KNApSAcK: C00009739
* NIKKAJI: J885.811J
